Reaction: 1-[3-(dimethylamino)propyl]-1-(4-fluorophenyl)-1,3-dihydro-2-benzofuran-5-carbonitrile + O2 = H(+) + formate + Demethylcitalopram
Mass and charge balanced.
Compounds:
- 1-[3-(dimethylamino)propyl]-1-(4-fluorophenyl)-1,3-dihydro-2-benzofuran-5-carbonitrile (MNXM146538; chebi:77397), C20H21FN2O, charge 0, SMILES CN(C)CCCC1(C2=CC=C(F)C=C2)OCC2=C1C=CC(C#N)=C2
- O2 (MNXM735438; chebi:15379), O2, charge 0, SMILES O=O
- H(+) (MNXM1; mnx:PROTON), H, charge 1, SMILES [H+]
- formate (MNXM39; chebi:15740), CHO2, charge -1, SMILES [H]C(=O)[O-]
- Demethylcitalopram (MNXM5122; chebi:80603), C19H19FN2O, charge 0, SMILES CNCCCC1(C2=CC=C(F)C=C2)OCC2=C1C=CC(C#N)=C2

The same reaction in each source database:
- BiGG: Formate + H+ + Demethylcitalopram = O2 O2 + Citalopram
- ModelSEED: O2 + Citalopram = Formate + H+ + Demethylcitalopram

Names: Citalopram demethylase; citalopram demethylase; R_CITALDM

Source identifiers: BiGG CITALDM, ModelSEED rxn34676
MetaNetX MNXR180682
